Organism: Homo sapiens
Source: CollecTRI
Content: signed transcription factor to target gene interactions collected from curated and text-mined resources

Activated targets (3):
- BCL2L1 (BCL2 like 1): ExTRI, NTNU curated; PMID 17989064
- NXNL1 (nucleoredoxin like 1): ExTRI, NTNU curated; PMID 19843539
- REG3A (regenerating family member 3 alpha): ExTRI, NTNU curated; PMID 18192873

Repressed targets (4):
- GCG (glucagon): ExTRI, GEREDB, NTNU curated, TRRUST; PMID 10567552, 10891400, 11845228, 17263687, 17426099, 21263211, 21824254
- ARX (aristaless related homeobox): ExTRI, GOA, NTNU curated; PMID 15930104, 23244389
- INS (insulin): ExTRI, GEREDB, NTNU curated, TRRUST; PMID 10567552, 10601637, 10891400, 11263967, 17299998, 17426099, 21263211
- ARAP1 (ArfGAP with RhoGAP domain, ankyrin repeat and PH domain 1): ExTRI, NTNU curated; PMID 24439111

Targets with no sign in the literature, counted as activated by default (2):
- FZD8 (frizzled class receptor 8): ExTRI, NTNU curated; PMID 15809770
- ISL1 (ISL LIM homeobox 1): TRRUST; PMID 15161765

Transcription factor: PAX4 (paired box 4)
